MNXR169912: reaction in the MetaNetX namespace

Reaction: acetyl-CoA + L-alpha-phenylglycine = H(+) + CoA + N-acetyl-L-alpha-phenylglycine
Mass and charge balanced.
Compounds:
- acetyl-CoA (MNXM1104266; chebi:57288), C23H34N7O17P3S, charge -4, SMILES CC(=O)SCCNC(=O)CCNC(=O)[C@H](O)C(C)(C)COP(=O)([O-])OP(=O)([O-])OC[C@H]1O[C@@H](N2C=NC3=C2N=CN=C3N)[C@H](O)[C@@H]1OP(=O)([O-])[O-]
- L-alpha-phenylglycine (MNXM1371217; chebi:136765), C8H9NO2, charge 0, SMILES [NH3+][C@H](C(=O)[O-])C1=CC=CC=C1
- H(+) (MNXM1; mnx:PROTON), H, charge 1, SMILES [H+]
- CoA (MNXM727276; chebi:57287), C21H32N7O16P3S, charge -4, SMILES CC(C)(COP(=O)([O-])OP(=O)([O-])OC[C@H]1O[C@@H](N2C=NC3=C2N=CN=C3N)[C@H](O)[C@@H]1OP(=O)([O-])[O-])[C@@H](O)C(=O)NCCC(=O)NCCS
- N-acetyl-L-alpha-phenylglycine (MNXM745068; chebi:136766), C10H10NO3, charge -1, SMILES CC(=O)N[C@H](C(=O)[O-])C1=CC=CC=C1

The same reaction in each source database:
- Rhea 52680: L-alpha-phenylglycine + acetyl-CoA = N-acetyl-L-alpha-phenylglycine + CoA + H(+)
